Limb-girdle muscular dystrophy
Organism: Homo sapiens
Source: UniProt keyword, keyword

Members (39):
ANO5, CAPN3, CAV3, CRPPA, DAG1, DES, DNAJB6, DYSF, FKRP, FKTN, GMPPB, HMGCR, HNRNPDL, JAG2, LAMA2, LIMS2, LMNA, MYOT, PLEC, POGLUT1, POMGNT1, POMGNT2, POMK, POMT1, POMT2, POPDC1, POPDC3, PYROXD1, SGCA, SGCB, SGCD, SGCG, SNUPN, TCAP, TNPO3, TOR1AIP1, TRAPPC11, TRIM32, TTN